# TPM1 (tropomyosin 1)

Organism: Homo sapiens
Source: PhosphoSitePlus regulatory sites

Modified sites with a known effect (2):
- S61 phosphorylation: EDELDKYsEALKDAQ | domain Tropomyosin | function: intracellular localization | note: phosphorylation of site is critical for agonist-stimulated  beta-adrenergic receptor endocytosis. | PMID 16094730
- S283 phosphorylation: HALNDMTsI______ | domain Tropomyosin | function: molecular association, regulation | process: carcinogenesis, inhibited; cell motility, inhibited; cytoskeletal reorganization | protein binding: TNNT1 (disrupted); TPM1 (induced); Actinfilin (induced); Actinfilin (disrupted) | note: induces interaction with actin at lower pH and decreases interaction at pH 7.3; Induce actin fibers formation; decreases cancer cells migration through the endothelial barrier in response to H2O2 | PMID 17895359; 23157718; 33389411

Protein type: Actin-binding; Motility/polarity/chemotaxis; Motor
UniProt: P09493
